Relations of Homo sapiens KARS1 in Comparative Toxicogenomics Database, through Pathway Commons
Pathway Commons computed the links between genes from records about chemicals. Many just mean that two genes share a chemical or a treatment in the cited papers.

KARS1 has its expression controlled by FGF2 [PMID 37664457].
KARS1 has its state changed by ADIPOQ [PMID 19081562, 27156127]; AKR1C3 [PMID 19010312, 20036328, 27156127]; BMP15 [PMID 22366471, 27156127]; BMP2 [PMID 23313114, 27156127]; CGA [PMID 19501113, 20378682, 22451503, 27156127]; CGB3 [PMID 8263139, 18191855, 19368227, 20130263, 22429990, 22461451 and 2 more]; CGB5 [PMID 8263139, 18191855, 19368227, 20130263, 22429990, 22461451 and 2 more]; CGB8 [PMID 8263139, 18191855, 19368227, 20130263, 22429990, 22461451 and 2 more]; COMT [PMID 15288375, 27156127]; CYP19A1 [PMID 9435150, 16024248, 16030167, 16054388, 16569475, 21259292 and 4 more]; CYP1A1 [PMID 27156127, 31374317]; CYP2C19 [PMID 9714305, 27156127]; ESR1 [PMID 16061840, 27156127]; ESRRA [PMID 20351196, 27156127]; FGF8 [PMID 27156127]; FGF9 [PMID 22798350, 27156127]; FSHB [PMID 8263139, 17028438, 18535249, 19081562, 19501113, 22067323 and 12 more]; GDF9 [PMID 22366471, 27156127]; HSD17B1 [PMID 16054388, 18855374, 27156127]; HSD17B12 [PMID 16166196, 17280614, 17641292, 27156127]; HSD17B2 [PMID 16054388, 27156127]; HSD17B4 [PMID 16054388, 27156127]; HSD17B7 [PMID 16054388, 27156127]; IGF1 [PMID 17656051, 19081562, 21239528, 21315524, 22798350, 23152920 and 2 more]; IGF2 [PMID 24055520, 27156127].
KARS1 has its state changed by LHB [PMID 8263139, 19394185, 23433069, 27156127]; NAMPT [PMID 23315983, 27156127]; PRL [PMID 2943108, 12650681, 27156127]; SULT1E1 [PMID 27156127]; TGFB1 [PMID 18635743, 27156127]; TNF [PMID 16030167, 27156127].
KARS1 is affected by 17beta-estradiol [PMID 27156127]; CD437 [PMID 12958071]; Cuprizon [PMID 34122009]; N-methyl-4-phenylpyridinium [PMID 24806433]; all-trans-retinoic acid [PMID 33167477]; atrazine [PMID 22378314]; benzatropine [PMID 34122009]; bisphenol A [PMID 37567409]; caffeine [PMID 35688186]; copper(II) sulfate [PMID 19549813]; doxorubicin [PMID 29803840]; ivermectin [PMID 32959892]; kojic acid [PMID 16595896]; lead(0) [PMID 19921347]; ozone [PMID 35430440]; paracetamol [PMID 21420995, 25704631]; ribonucleotide; thifluzamide [PMID 33512557]; valproic acid [PMID 25979313].
KARS1 is in a complex with ESR1.